# TAL1
Type: protein
Organism: Homo sapiens
Identifier: P17542
Protein name: T-cell acute lymphocytic leukemia protein 1

Curated causal relations that act on it:
LMO1 (Rhombotin-1) up-regulates TAL1 by binding.
  Evidence (PMID 9020185; Homo sapiens, T-lymphocyte, leukemia cell): Transcriptional activity of tal1 in t cell acute lymphoblastic leukemia (t-all) requires rbtn1 or -2

LMO2 (Rhombotin-2) up-regulates TAL1 by binding.
  Evidence (PMID 9020185; Homo sapiens, T-lymphocyte, leukemia cell): Transcriptional activity of tal1 in t cell acute lymphoblastic leukemia (t-all) requires rbtn1 or -2

PRKACA (cAMP-dependent protein kinase catalytic subunit alpha) up-regulates TAL1 by phosphorylation at Ser172 (NRVKRRPsPYEMEIT).
  Evidence (PMID 22310283; Homo sapiens): The phosphorylation of serine 172 of tal1 specifically destabilizes tal1 interaction with histone demethylase lsd1 and, therefore, leads to the activation of the certain tal1 target genes in differentiated erythroid cells or t-cell leukemia.

ZC3H12A (Endoribonuclease ZC3H12A) up-regulates the quantity of TAL1 by post transcriptional regulation.
  Evidence (PMID 30842549; Homo sapiens, HEK-293 cell): Here, we show that Regnase-1 regulates self-renewal of HSPCs through modulating the stability of Gata2 and Tal1 mRNA

ARID5B (AT-rich interactive domain-containing protein 5B) increases the expression of TAL1 by transcriptional regulation (indirect).
  Evidence (PMID 29326336; Homo sapiens): ARID5B positively regulates the expression of TAL1 and its regulatory partners. we also observed that ARID5B regulates the expression of four major components of the TAL1 complex (namely, TAL1,GATA3, RUNX1, and MYB) in Jurkat cells. Knockdown of ARID5B resulted in reductions of the H3K27ac signals at those enhancer loci (Supplemental Fig. S6E–H) and down-regulation of all four factors at the mRNA (Fig. 6E) and protein levels (Fig. 6F).

GATA1 (Erythroid transcription factor) increases the expression of TAL1 by transcriptional regulation (indirect).
  Evidence (PMID 7632958; Mus musculus): Moreover, GATA-1 but not GATA-2 or GATA-3 was able to transactivate SCL promoter 1a in a T-cell environment. These results suggest that inactivity of SCL promoter 1a in T cells reflected the absence of GATA-1 rather than the presence of trans-dominant negative regulators.

SPI1 (Transcription factor PU.1) down-regulates the activity of TAL1 by binding.
  Evidence (PMID 16298389; Homo sapiens, HeLa cell): PU.1/Spi-1 binds to the human TAL-1 silencer to mediate its activity.By expressing a mutant protein containing only the ETS domain of PU.1 in human erythroleukemic HEL cells, we demonstrated that PU.1 mediates the transcriptional repression activity of the silencer. Our data clearly demonstrate that PU.1 mediates TAL-1 silencer activity

AKT (protein family: AKT1, AKT2, AKT3) down-regulates TAL1 by phosphorylation at Thr90 (EARHRVPtTELCRPP).
  Evidence (PMID 15930267; Homo sapiens, T-lymphocyte, leukemia cell): Akt phosphorylates tal1 oncoprotein and inhibits its repressor activity. / our results show that akt specifically phosphorylates thr90 of the tal1 protein within its transactivation domain in vitro and in vivo.

AKT1 (RAC-alpha serine/threonine-protein kinase) down-regulates TAL1 by phosphorylation at Thr90 (EARHRVPtTELCRPP).
  Evidence (PMID 15930267; Homo sapiens, T-lymphocyte, leukemia cell): Akt phosphorylates tal1 oncoprotein and inhibits its repressor activity. / our results show that akt specifically phosphorylates thr90 of the tal1 protein within its transactivation domain in vitro and in vivo.

MAP2K1 (Dual specificity mitogen-activated protein kinase kinase 1) down-regulates TAL1 by phosphorylation at Ser122 (DGRMVQLsPPALAAP).
  Evidence (PMID 11904294; Homo sapiens): We found that hypoxia greatly accelerated tal1 turnover in these cells through mitogen-activated protein kinase (mapk)2-mediated phosphorylation, ubiquitination, and proteasomal degradation.

MAPK3 (Mitogen-activated protein kinase 3) down-regulates TAL1 by phosphorylation at Ser122 (DGRMVQLsPPALAAP).
  Evidence (PMID 11904294; Homo sapiens): We report here that the important proangiogenic stimulus hypoxia stimulates phosphorylation, ubiquitination, and proteasomal breakdown of tal1 in endothelial cells. A specific serine in the putative transactivation domain of the protein, ser122, is preferentially phosphorylated by mapk in vitro.

MEK1/2 (protein family: MAP2K2, MAP2K1) down-regulates TAL1 by phosphorylation at Ser122 (DGRMVQLsPPALAAP).
  Evidence (PMID 11904294; Homo sapiens): We found that hypoxia greatly accelerated tal1 turnover in these cells through mitogen-activated protein kinase (mapk)2-mediated phosphorylation, ubiquitination, and proteasomal degradation.

PRKACA (cAMP-dependent protein kinase catalytic subunit alpha) down-regulates TAL1 by phosphorylation at Ser122 (DGRMVQLsPPALAAP).
  Evidence (PMID 22310283; Homo sapiens): Thus, our data revealed a novel interplay between pka phosphorylation and tal1-mediated epigenetic regulation that regulates hematopoietic transcription and differentiation programs during hematopoiesis and leukemogenesis.

STUB1 (E3 ubiquitin-protein ligase CHIP) destabilizes TAL1 by ubiquitination.
  Evidence (PMID 17962192; Mus musculus, NIH-3T3 cell): Ubiquitination and degradation of Tal1/SCL are induced by notch signaling and depend on Skp2 and CHIP. CHIP promoted Tal1 degradation with both chaperone binding and ubiquitin ligase activities, which are mediated by its TPR domain and U box, respectively.